# SEC23-SEC24 adaptor complex

Organism: Homo sapiens
Source: CORUM
Cell line: human epithelial colorectal adenocarcinoma Caco-2/15 cells
Purification: coimmunoprecipitation
Reference: PMID 21836065

COPII coats are assembled from 3 components, ie, Sar1b, Sec23/24, and Sec13/31 complexes, necessary to capture cargo proteins and sculpt the ER membrane into vesicles. GTP loaded Sar1b recruits the cargo adaptor complex Sec23/Sec24 to ER exit domains. Since the authors did not specify SEC24 (a,b,c,or d), we used the longest isoform SEC24B.

Subunits (2):
- SEC24B (SEC24 homolog B, COPII component): Protein transport protein Sec24B
- SEC23A (SEC23 homolog A, COPII component): Protein transport protein Sec23A

Synonyms: SEC23/24 adaptor complex; COPII coat component
Functions: endoplasmic reticulum; COPII vesicle coating; COPII receptor activity
